Organism: Homo sapiens

Causal relations, from stimulus to outcome:
2-oxoglutarate(2-) (small molecule) up-regulates the quantity of succinate(2-) (small molecule) as its precursor.
  Evidence (PMID 11431483; Homo sapiens): Epsilon-N-Trimethyllysine hydroxylase (EC ) is the first enzyme in the biosynthetic pathway of l-carnitine and catalyzes the formation of beta-hydroxy-N-epsilon-trimethyllysine from epsilon-N-trimethyllysine, a reaction dependent on alpha-ketoglutarate, Fe(2+), and oxygen.

N(6),N(6),N(6)-trimethyl-L-lysine (small molecule) up-regulates the quantity of 3-hydroxy-N(6),N(6),N(6)-trimethyl-L-lysine (small molecule) as its precursor.
  Evidence (PMID 11431483; Homo sapiens): Epsilon-N-Trimethyllysine hydroxylase (EC ) is the first enzyme in the biosynthetic pathway of l-carnitine and catalyzes the formation of beta-hydroxy-N-epsilon-trimethyllysine from epsilon-N-trimethyllysine, a reaction dependent on alpha-ketoglutarate, Fe(2+), and oxygen.

BBOX1 (Gamma-butyrobetaine dioxygenase) up-regulates the quantity of succinate(2-) (small molecule) by chemical modification.
  Evidence (PMID 11802770; Homo sapiens): In the last step, butyrobetaine is hydroxylated on the 3-position by γ-butyrobetaine dioxygenase (BBD; EC 1.14.11.1) to yield carnitine.

BBOX1 up-regulates the quantity of carnitine (small molecule) by chemical modification.
  Evidence (PMID 11802770; Homo sapiens): In the last step, butyrobetaine is hydroxylated on the 3-position by γ-butyrobetaine dioxygenase (BBD; EC 1.14.11.1) to yield carnitine.

SHMT1 (Serine hydroxymethyltransferase, cytosolic) up-regulates the quantity of glycine zwitterion (small molecule) by chemical modification.
  Evidence (PMID 11802770; Homo sapiens): HTMLA might be identical to serine hydroxymethyltransferase (SHMT; EC 2.1.2.1), since it has been shown that SHMT purified from rabbit liver acts upon HTML, yielding TMABA and glycine.

SHMT1 up-regulates the quantity of 4-trimethylammoniobutanal (small molecule) by chemical modification.
  Evidence (PMID 11802770; Homo sapiens): HTMLA might be identical to serine hydroxymethyltransferase (SHMT; EC 2.1.2.1), since it has been shown that SHMT purified from rabbit liver acts upon HTML, yielding TMABA and glycine.

ALDH9A1 (4-trimethylaminobutyraldehyde dehydrogenase) up-regulates the quantity of 4-(trimethylammonio)butanoate (small molecule) by chemical modification.
  Evidence (PMID 11802770; Homo sapiens): Aldolytic cleavage of HTML yields 4-trimethylaminobutyraldehyde (TMABA) and glycine, a reaction catalysed by HTML aldolase (HTMLA; EC 4.1.2.'X'). Dehydrogenation of TMABA by TMABA dehydrogenase (TMABA-DH; EC 1.2.1.47) results in the formation of 4-Ntrimethylaminobutyrate (butyrobetaine).

TMLHE (Trimethyllysine dioxygenase, mitochondrial) up-regulates the quantity of succinate(2-) (small molecule) by chemical modification.
  Evidence (PMID 11431483; Homo sapiens): Epsilon-N-Trimethyllysine hydroxylase (EC ) is the first enzyme in the biosynthetic pathway of l-carnitine and catalyzes the formation of beta-hydroxy-N-epsilon-trimethyllysine from epsilon-N-trimethyllysine, a reaction dependent on alpha-ketoglutarate, Fe(2+), and oxygen.

TMLHE up-regulates the quantity of 3-hydroxy-N(6),N(6),N(6)-trimethyl-L-lysine (small molecule) by chemical modification.
  Evidence (PMID 11431483; Homo sapiens): Epsilon-N-Trimethyllysine hydroxylase (EC ) is the first enzyme in the biosynthetic pathway of l-carnitine and catalyzes the formation of beta-hydroxy-N-epsilon-trimethyllysine from epsilon-N-trimethyllysine, a reaction dependent on alpha-ketoglutarate, Fe(2+), and oxygen.

3-hydroxy-N(6),N(6),N(6)-trimethyl-L-lysine (small molecule) up-regulates the quantity of glycine zwitterion (small molecule) as its precursor.
  Evidence (PMID 11802770; Homo sapiens): HTMLA might be identical to serine hydroxymethyltransferase (SHMT; EC 2.1.2.1), since it has been shown that SHMT purified from rabbit liver acts upon HTML, yielding TMABA and glycine.

3-hydroxy-N(6),N(6),N(6)-trimethyl-L-lysine (small molecule) up-regulates the quantity of 4-trimethylammoniobutanal (small molecule) as its precursor.
  Evidence (PMID 11802770; Homo sapiens): HTMLA might be identical to serine hydroxymethyltransferase (SHMT; EC 2.1.2.1), since it has been shown that SHMT purified from rabbit liver acts upon HTML, yielding TMABA and glycine.

4-(trimethylammonio)butanoate (small molecule) up-regulates the quantity of carnitine (small molecule) as its precursor.
  Evidence (PMID 11802770; Homo sapiens): In the last step, butyrobetaine is hydroxylated on the 3-position by γ-butyrobetaine dioxygenase (BBD; EC 1.14.11.1) to yield carnitine.

4-trimethylammoniobutanal (small molecule) up-regulates the quantity of 4-(trimethylammonio)butanoate (small molecule) as its precursor.
  Evidence (PMID 11802770; Homo sapiens): Aldolytic cleavage of HTML yields 4-trimethylaminobutyraldehyde (TMABA) and glycine, a reaction catalysed by HTML aldolase (HTMLA; EC 4.1.2.'X'). Dehydrogenation of TMABA by TMABA dehydrogenase (TMABA-DH; EC 1.2.1.47) results in the formation of 4-Ntrimethylaminobutyrate (butyrobetaine).

Genes: ALDH9A1, BBOX1, SHMT1, TMLHE

Pathway: Carnitine biosynthesis
SIGNOR pathway: SIGNOR-CB